# hsa-miR-4284

Organism: Homo sapiens
Source: DIANA-TarBase

Experimentally supported targets (4):
EDA2R, MPPE1, RUFY2, SPINDOC
